gdf3 (ZFIN:ZDB-GENE-980526-389)
GO-CAM causal activity model. Organism: Danio rerio.

Annotated activities:
- gdf3 acts causally upstream of or within regulation of nodal signaling pathway (part of determination of left/right symmetry) [mutant phenotype: PMID 23791819]
- gdf3 acts causally upstream of or within convergent extension involved in gastrulation [mutant phenotype: PMID 24892953]
- gdf3 acts causally upstream of or within heart looping [mutant phenotype: PMID 22613031]
- gdf3 acts causally upstream of or within neuron development [mutant phenotype: PMID 22613031]